A compound

Properties
  Formula: C23H34N5O15P(C5H8O6PR)n(C5H8O6PR)n

Reactions
  GDP-mannose + Queuosine in tRNA(Asp) <=> GDP + this compound (R04082, EC 2.4.1.110)

This compound is O-4''-alpha-D-Mannosylqueuosine in tRNA(Asp).
KEGG compound C22527

Comment
  Generic compound in reaction hierarchy

Cross-references
  PubChem: 497619886
